Signal transduction cascades mediating taxane-induced cell death
Platinum drugs and taxanes: can we overcome resistance?. Elena V. Sazonova, et al. Cell Death Discov. 2021;7:155. PMC8257727, F3

Taxane treatment blocks cell proliferation, induces apoptosis and different types of cell responses to stress—autophagy, senescence and inflammation. Low-dose PTX treatment induces p53-mediated translocation of p21 into the cytoplasm where it is phosphorylated by Akt [] and inhibits the cell cycle progression and DNA synthesis via binding PCNA []. PTX induces a downregulation of the antiapoptotic protein Bcl-2 and an upregulation of the proapoptotic protein Bax [, ]. These alterations are responsible for the triggering of MOMP and the stimulation of the intrinsic apoptotic pathway []. In addition, PTX promotes ER stress []. Possibly, ER stress derives from gene expression modulation caused by direct paclitaxel-mediated p53 activation. Damage of the ER may cause a release of Ca2+ that provokes Ca2+ overload and subsequent mitochondrial damage, leading to increased ROS production []. PTX stimulates nonlethal cell response to stress like autophagy via upregulation ATG5 []. In addition, senescence is induced by PTX manifested in increased senescence-associated beta-galactosidase (SA-βgal) activity, depressed cell proliferation, increased p16 INK4a expression, and senescence-associated secretory phenotype (SASP) factors such as (Il1α, Il6, Mmp3, Mmp9, Cxcl1, Cxcl10, and Ccl20), as well as downregulation of Lamin B1 []. The latter is an E2F target gene [] and a decrease of its expression during senescence is induced by oncogenic Ras and mediated by p53 and a retinoblastoma protein pRb []. Dashed arrow demonstrates translocation. Different types of cell death induced by taxanes are highlighted in different colors: intrinsic apoptotic pathway is marked in green; extrinsic apoptotic pathway—in light brown; p53-dependent apoptosis is marked in blue; autophagy—in dark green; senescence—in light blue.

Possible Homo sapiens genes, matched automatically to the figure's text: ATG5, GALT, BAX, PCNA
Possible Mus musculus genes, matched automatically to the figure's text: Bc1, Atg5, Galt, Bax, Pcna
